8-demethylnovobiocic acid synthase
EC 6.3.1.15
Class: Ligases > Forming carbon-nitrogen bonds > Acid-D-ammonia (or amine) ligases (amide synthases)
Systematic name: 4-hydroxy-3-prenylbenzoate:3-amino-4,7-dihydroxycoumarin ligase (AMP-forming)
Also called: novL (gene name); novobiocin ligase; novobiocic acid synthetase (misleading); 8-desmethyl-novobiocic acid synthetase; 8-demethylnovobiocic acid synthetase; 3-dimethylallyl-4-hydroxybenzoate:3-amino-4,7-dihydroxycoumarin ligase (AMP-forming)

[Reaction]
- ATP + 4-hydroxy-3-prenylbenzoate + 3-amino-4,7-dihydroxycoumarin = AMP + diphosphate + 8-demethylnovobiocic acid

[Reactions in KEGG]
- ATP + 3-Dimethylallyl-4-hydroxybenzoate + 3-Amino-4,7-dihydroxycoumarin <=> AMP + Diphosphate + 8-Demethylnovobiocic acid (R10453)

[Substrates]
- ATP; 4-hydroxy-3-prenylbenzoate; 3-amino-4,7-dihydroxycoumarin

[Products]
- AMP; diphosphate; 8-demethylnovobiocic acid

[Pathways]
- Novobiocin biosynthesis (map00401)
- Metabolic pathways (map01100)
- Biosynthesis of secondary metabolites (map01110)

[Comment]
- The enzyme is involved in the biosynthesis of the aminocoumarin antibiotic novobiocin.

[Orthologs]
- 8-demethylnovobiocic acid synthase (novL, cloL, K12709)

[History]
- EC 6.3.1.15 created 2013

[References]
- Steffensky M et al. Cloning, overexpression, and purification of novobiocic acid synthetase from Streptomyces spheroides NCIMB 11891. J Biol Chem 275:21754-60 (2000) PMID:10801869
- Pi N et al. Mass spectrometric characterization of a three-enzyme tandem reaction for assembly and modification of the novobiocin skeleton. Proc Natl Acad Sci U S A 101:10036-41 (2004) PMID:15218104
- Pacholec M et al. CouO and NovO: C-methyltransferases for tailoring the aminocoumarin scaffold in coumermycin and novobiocin antibiotic biosynthesis. Biochemistry 44:14969-76 (2005) PMID:16274243
